Equation: an N-acyl-D-amino acid + H2O = a D-alpha-amino acid + a carboxylate
Left side:
- an N-acyl-D-amino acid [N-acyl-D-α-amino acid anion]: CHEBI:59876; formula C3H2NO3R2, charge -1; SMILES [1*][C@@H](NC([2*])=O)C(=O)[O-]
- H2O [water]: CHEBI:15377; formula H2O, charge 0; SMILES O
Right side:
- a D-alpha-amino acid [D-α-amino acid zwitterion]: CHEBI:59871; formula C2H4NO2R, charge 0; SMILES *[C@@H]([NH3+])C(=O)[O-]
- a carboxylate [carboxylic acid anion]: CHEBI:29067; formula CO2R, charge -1; SMILES [1*]C(=O)[O-]
Reaction SMILES (left to right): [1*][C@@H](NC([2*])=O)C(=O)[O-].[H]O[H]>>*[C@@H]([NH3+])C(=O)[O-].[1*]C(=O)[O-]
Status: approved, chemically balanced.

Enzymes curated in Swiss-Prot (1 proteins, 1 organisms):
- Alcaligenes xylosoxydans xylosoxydans (Achromobacter xylosoxidans): dan (P72349)

Literature: PMID:8541651, PMID:8776758

Enzyme classification: EC 3.5.1.81, N-acyl-D-amino-acid deacylase
Gene Ontology function: GO:0047420 N-acyl-D-amino-acid deacylase activity
Cross-references: KEGG R02192
Rhea entry RHEA:18309.
